# 16-Epivellosimine
KEGG compound C11633

[Properties]
  Formula: C19H20N2O
  Exact mass: 292.1576
  Mol weight: 292.37

[Reactions]
  Polyneuridine aldehyde + H2O <=> 16-Epivellosimine + CO2 + Methanol (R05825, EC 3.1.1.78)
  16-Epivellosimine <=> Vellosimine (R05826)
  Acetyl-CoA + 16-Epivellosimine <=> CoA + Vinorine (R05876, EC 2.3.1.160)

[Pathways]
  Indole alkaloid biosynthesis (map00901)
  Metabolic pathways (map01100)
  Biosynthesis of secondary metabolites (map01110)

[Modules]
  Ajmaline biosynthesis, geissoschizine => ajmaline (M00979)

[Classification]
  Phytochemical compounds > Alkaloids > Alkaloids derived from tryptophan and anthranilic acid > Indole alkaloids

[Cross-references]
  PubChem: 13798
  ChEBI: 16425
  KNApSAcK: C00045433 C00048226
  PDB-CCD: EVS[PDBj]
  J-GLOBAL: J2.775.680H
